[ribosomal protein uS12] (aspartate(89)-C(3))-methylthiotransferase
Rhea reaction RHEA:37087 (part 1 of 2)

Enzyme classification: EC 2.8.4.4, [ribosomal protein uS12] (aspartate(89)-C(3))-methylthiotransferase
Equation: L-aspartate(89)-[ribosomal protein uS12]-hydrogen + (sulfur carrier)-SH + AH2 + 2 S-adenosyl-L-methionine = 3-methylsulfanyl-L-aspartate(89)-[ribosomal protein uS12]-hydrogen + (sulfur carrier)-H + 5'-deoxyadenosine + L-methionine + A + S-adenosyl-L-homocysteine + 2 H(+)
Participants:
- L-aspartate(89)-[ribosomal protein uS12]-hydrogen: GENERIC:10461; reactive part L-aspartate residue (CHEBI:29961, position 89); reactive part H group (CHEBI:64428)
- (sulfur carrier)-SH: GENERIC:14737; reactive part thiol group (CHEBI:29917)
- AH2 [hydrogen donor]: CHEBI:17499; formula H2R, charge 0; SMILES [H]*[H]
- 2 x S-adenosyl-L-methionine [S-adenosyl-L-methionine zwitterion]: CHEBI:59789; formula C15H23N6O5S, charge 1; SMILES C[S+](CC[C@H]([NH3+])C(=O)[O-])C[C@H]1O[C@@H](n2cnc3c(N)ncnc32)[C@H](O)[C@@H]1O
- 3-methylsulfanyl-L-aspartate(89)-[ribosomal protein uS12]-hydrogen: GENERIC:10460; reactive part H group (CHEBI:64428); reactive part 3-methylsulfanyl-L-aspartate residue (CHEBI:73599, position 89)
- (sulfur carrier)-H: GENERIC:14739; reactive part H group (CHEBI:64428)
- 5'-deoxyadenosine: CHEBI:17319; formula C10H13N5O3, charge 0; SMILES C[C@H]1O[C@@H](n2cnc3c(N)ncnc32)[C@H](O)[C@@H]1O
- L-methionine [L-methionine zwitterion]: CHEBI:57844; formula C5H11NO2S, charge 0; SMILES CSCC[C@H]([NH3+])C(=O)[O-]
- A [hydrogen acceptor]: CHEBI:13193; formula R, charge 0; SMILES *
- S-adenosyl-L-homocysteine [S-adenosyl-L-homocysteine zwitterion]: CHEBI:57856; formula C14H20N6O5S, charge 0; SMILES Nc1ncnc2c1ncn2[C@@H]1O[C@H](CSCC[C@H]([NH3+])C(=O)[O-])[C@@H](O)[C@H]1O
- 2 x H(+) [hydron]: CHEBI:15378; formula H, charge 1; SMILES [H+]
Reaction SMILES (left to right): *N[C@@H](CC(=O)[O-])C(*)=O.*[H].*S[H].[H]*[H].C[S+](CC[C@H]([NH3+])C(=O)[O-])C[C@H]1O[C@@H](N2C=NC3=C2N=CN=C3N)[C@H](O)[C@@H]1O.C[S+](CC[C@H]([NH3+])C(=O)[O-])C[C@H]1O[C@@H](N2C=NC3=C2N=CN=C3N)[C@H](O)[C@@H]1O>>*[H].*N[C@H](C(*)=O)C(SC)C(=O)[O-].*[H].C[C@H]1O[C@@H](N2C=NC3=C(N)N=CN=C32)[C@H](O)[C@@H]1O.CSCC[C@H]([NH3+])C(=O)[O-].*.NC1=NC=NC2=C1N=CN2[C@@H]1O[C@H](CSCC[C@H]([NH3+])C(=O)[O-])[C@@H](O)[C@H]1O.[H+].[H+]
Status: approved, chemically balanced.
Gene Ontology function: GO:0103039 protein methylthiotransferase activity
Cross-references: EcoCyc RXN0-6366; MetaCyc RXN0-6366; KEGG R10652
Comment: Multi-step reactions: RHEA:37083 and RHEA:36351.

Enzymes curated in Swiss-Prot (412 proteins, 412 organisms):
- Escherichia coli (strain K12): rimO, Ribosomal protein uS12 methylthiotransferase RimO (P0AEI4; experimental; PMID:19736993)
- Thermotoga maritima (strain ATCC 43589 / DSM 3109 / JCM 10099 / NBRC 100826 / MSB8): rimO, Ribosomal protein uS12 methylthiotransferase RimO (Q9X2H6; experimental; PMID:20007320, PMID:23542644, PMID:23991893)
- Acaryochloris marina (strain MBIC 11017): rimO, Ribosomal protein uS12 methylthiotransferase RimO (B0CB83; by sequence model)
- Acetivibrio thermocellus (strain ATCC 27405 / DSM 1237 / JCM 9322 / NBRC 103400 / NCIMB 10682 / NRRL B-4536 / VPI 7372) (Clostridium thermocellum): rimO, Ribosomal protein uS12 methylthiotransferase RimO (A3DDZ7; by sequence model)
- Acidithiobacillus ferrooxidans (strain ATCC 23270 / DSM 14882 / CIP 104768 / NCIMB 8455) (Ferrobacillus ferrooxidans (strain ATCC 23270)): rimO, Ribosomal protein uS12 methylthiotransferase RimO (B7J3M4; by sequence model)
- Acidithiobacillus ferrooxidans (strain ATCC 53993 / BNL-5-31) (Leptospirillum ferrooxidans (ATCC 53993)): rimO, Ribosomal protein uS12 methylthiotransferase RimO (B5EK28; by sequence model)
- Acidothermus cellulolyticus (strain ATCC 43068 / DSM 8971 / 11B): rimO, Ribosomal protein uS12 methylthiotransferase RimO (A0LV11; by sequence model)
- Acidovorax sp. (strain JS42): rimO, Ribosomal protein uS12 methylthiotransferase RimO (A1WAJ7; by sequence model)
- Acinetobacter baumannii (strain AB0057): rimO, Ribosomal protein uS12 methylthiotransferase RimO (B7I9V4; by sequence model)
- Acinetobacter baumannii (strain AB307-0294): rimO, Ribosomal protein uS12 methylthiotransferase RimO (B7H1U1; by sequence model)
- Acinetobacter baumannii (strain ACICU): rimO, Ribosomal protein uS12 methylthiotransferase RimO (B2I330; by sequence model)
- Acinetobacter baumannii (strain ATCC 17978 / DSM 105126 / CIP 53.77 / LMG 1025 / NCDC KC755 / 5377): rimO, Ribosomal protein uS12 methylthiotransferase RimO (A3M659; by sequence model)
- Acinetobacter baumannii (strain AYE): rimO, Ribosomal protein uS12 methylthiotransferase RimO (B0V6E8; by sequence model)
- Acinetobacter baumannii (strain SDF): rimO, Ribosomal protein uS12 methylthiotransferase RimO (B0VMU3; by sequence model)
- Acinetobacter baylyi (strain ATCC 33305 / BD413 / ADP1): rimO, Ribosomal protein uS12 methylthiotransferase RimO (Q6FCH4; by sequence model)
- Actinobacillus pleuropneumoniae serotype 3 (strain JL03): rimO, Ribosomal protein uS12 methylthiotransferase RimO (B0BRW2; by sequence model)
- Actinobacillus pleuropneumoniae serotype 5b (strain L20): rimO, Ribosomal protein uS12 methylthiotransferase RimO (A3N2T4; by sequence model)
- Actinobacillus pleuropneumoniae serotype 7 (strain AP76): rimO, Ribosomal protein uS12 methylthiotransferase RimO (B3H2N3; by sequence model)
- Actinobacillus succinogenes (strain ATCC 55618 / DSM 22257 / CCUG 43843 / 130Z): rimO, Ribosomal protein uS12 methylthiotransferase RimO (A6VLD6; by sequence model)
- Aeromonas hydrophila subsp. hydrophila (strain ATCC 7966 / DSM 30187 / BCRC 13018 / CCUG 14551 / JCM 1027 / KCTC 2358 / NCIMB 9240 / NCTC 8049): rimO, Ribosomal protein uS12 methylthiotransferase RimO (A0KHZ9; by sequence model)
- Aeromonas salmonicida (strain A449): rimO, Ribosomal protein uS12 methylthiotransferase RimO (A4SKK7; by sequence model)
- Afipia carboxidovorans (strain ATCC 49405 / DSM 1227 / KCTC 32145 / OM5) (Oligotropha carboxidovorans): rimO, Ribosomal protein uS12 methylthiotransferase RimO (B6JF93; by sequence model)
- Akkermansia muciniphila (strain ATCC BAA-835 / DSM 22959 / JCM 33894 / BCRC 81048 / CCUG 64013 / CIP 107961 / Muc): rimO, Ribosomal protein uS12 methylthiotransferase RimO (B2ULZ9; by sequence model)
- Albidiferax ferrireducens (strain ATCC BAA-621 / DSM 15236 / T118) (Rhodoferax ferrireducens): rimO, Ribosomal protein uS12 methylthiotransferase RimO (Q21X03; by sequence model)
- Aliarcobacter butzleri (strain RM4018) (Arcobacter butzleri): rimO, Ribosomal protein uS12 methylthiotransferase RimO (A8ERB7; by sequence model)
- Alkalilimnicola ehrlichii (strain ATCC BAA-1101 / DSM 17681 / MLHE-1): rimO, Ribosomal protein uS12 methylthiotransferase RimO (Q0A8I9; by sequence model)
- Alkaliphilus metalliredigens (strain QYMF): rimO, Ribosomal protein uS12 methylthiotransferase RimO (A6TRJ4; by sequence model)
- Alkaliphilus oremlandii (strain OhILAs) (Clostridium oremlandii (strain OhILAs)): rimO, Ribosomal protein uS12 methylthiotransferase RimO (A8MLX7; by sequence model)
- Alteromonas mediterranea (strain DSM 17117 / CIP 110805 / LMG 28347 / Deep ecotype): rimO, Ribosomal protein uS12 methylthiotransferase RimO (B4RYE6; by sequence model)
- Anaeromyxobacter dehalogenans (strain 2CP-C): rimO, Ribosomal protein uS12 methylthiotransferase RimO (Q2IM41; by sequence model)
- Anaeromyxobacter sp. (strain Fw109-5): rimO, Ribosomal protein uS12 methylthiotransferase RimO (A7H6G8; by sequence model)
- Anaeromyxobacter sp. (strain K): rimO, Ribosomal protein uS12 methylthiotransferase RimO (B4UKQ2; by sequence model)
- Aquifex aeolicus (strain VF5): rimO, Ribosomal protein uS12 methylthiotransferase RimO (O67016; by sequence model)
- Aromatoleum aromaticum (strain DSM 19018 / LMG 30748 / EbN1) (Azoarcus sp. (strain EbN1)): rimO, Ribosomal protein uS12 methylthiotransferase RimO (Q5P1L3; by sequence model)
- Azoarcus olearius: rimO, Ribosomal protein uS12 methylthiotransferase RimO (A1K487; by sequence model)
- Azorhizobium caulinodans (strain ATCC 43989 / DSM 5975 / JCM 20966 / LMG 6465 / NBRC 14845 / NCIMB 13405 / ORS 571): rimO, Ribosomal protein uS12 methylthiotransferase RimO (A8I0G1; by sequence model)
- Bacteroides fragilis (strain ATCC 25285 / DSM 2151 / CCUG 4856 / JCM 11019 / LMG 10263 / NCTC 9343 / Onslow / VPI 2553 / EN-2): rimO, Ribosomal protein uS12 methylthiotransferase RimO (Q5LCF8; by sequence model)
- Bacteroides fragilis (strain YCH46): rimO, Ribosomal protein uS12 methylthiotransferase RimO (Q64TK5; by sequence model)
- Bacteroides thetaiotaomicron (strain ATCC 29148 / DSM 2079 / JCM 5827 / CCUG 10774 / NCTC 10582 / VPI-5482 / E50): rimO, Ribosomal protein uS12 methylthiotransferase RimO (Q8A9A2; by sequence model)
- Bartonella henselae (strain ATCC 49882 / DSM 28221 / CCUG 30454 / Houston 1) (Rochalimaea henselae): rimO, Ribosomal protein uS12 methylthiotransferase RimO (Q6G5E0; by sequence model)
- Bartonella tribocorum (strain DSM 28219 / CCUG 45778 / CIP 105476 / IBS 506): rimO, Ribosomal protein uS12 methylthiotransferase RimO (A9IUA4; by sequence model)
- Bdellovibrio bacteriovorus (strain ATCC 15356 / DSM 50701 / NCIMB 9529 / HD100): rimO, Ribosomal protein uS12 methylthiotransferase RimO (Q6MGT1; by sequence model)
- Beijerinckia indica subsp. indica (strain ATCC 9039 / DSM 1715 / NCIMB 8712): rimO, Ribosomal protein uS12 methylthiotransferase RimO (B2IHC3; by sequence model)
- Bordetella bronchiseptica (strain ATCC BAA-588 / NCTC 13252 / RB50) (Alcaligenes bronchisepticus): rimO, Ribosomal protein uS12 methylthiotransferase RimO (Q7WQS2; by sequence model)
- Bordetella parapertussis (strain 12822 / ATCC BAA-587 / NCTC 13253): rimO, Ribosomal protein uS12 methylthiotransferase RimO (Q7W1U6; by sequence model)
- Bordetella pertussis (strain Tohama I / ATCC BAA-589 / NCTC 13251): rimO, Ribosomal protein uS12 methylthiotransferase RimO (Q7VS95; by sequence model)
- Bordetella petrii (strain ATCC BAA-461 / DSM 12804 / CCUG 43448 / CIP 107267 / Se-1111R): rimO, Ribosomal protein uS12 methylthiotransferase RimO (A9IFP1; by sequence model)
- Bradyrhizobium diazoefficiens (strain JCM 10833 / BCRC 13528 / IAM 13628 / NBRC 14792 / USDA 110): rimO, Ribosomal protein uS12 methylthiotransferase RimO (Q89LG9; by sequence model)
- Bradyrhizobium sp. (strain BTAi1 / ATCC BAA-1182): rimO, Ribosomal protein uS12 methylthiotransferase RimO (A5EJ58; by sequence model)
- Bradyrhizobium sp. (strain ORS 278): rimO, Ribosomal protein uS12 methylthiotransferase RimO (A4YUI3; by sequence model)
- Brucella abortus (strain 2308): rimO, Ribosomal protein uS12 methylthiotransferase RimO (Q2YKI5; by sequence model)
- Brucella abortus (strain S19): rimO, Ribosomal protein uS12 methylthiotransferase RimO (B2SB89; by sequence model)
- Brucella abortus biovar 1 (strain 9-941): rimO, Ribosomal protein uS12 methylthiotransferase RimO (Q577W6; by sequence model)
- Brucella anthropi (strain ATCC 49188 / DSM 6882 / CCUG 24695 / JCM 21032 / LMG 3331 / NBRC 15819 / NCTC 12168 / Alc 37) (Ochrobactrum anthropi): rimO, Ribosomal protein uS12 methylthiotransferase RimO (A6X529; by sequence model)
- Brucella canis (strain ATCC 23365 / NCTC 10854 / RM-666): rimO, Ribosomal protein uS12 methylthiotransferase RimO (A9MBK6; by sequence model)
- Brucella melitensis biotype 1 (strain ATCC 23456 / CCUG 17765 / NCTC 10094 / 16M): rimO, Ribosomal protein uS12 methylthiotransferase RimO (Q8YC29; by sequence model)
- Brucella ovis (strain ATCC 25840 / 63/290 / NCTC 10512): rimO, Ribosomal protein uS12 methylthiotransferase RimO (A5VUQ0; by sequence model)
- Brucella suis (strain ATCC 23445 / NCTC 10510): rimO, Ribosomal protein uS12 methylthiotransferase RimO (A9WYN5; by sequence model)
- Brucella suis biovar 1 (strain 1330): rimO, Ribosomal protein uS12 methylthiotransferase RimO (Q8FW94; by sequence model)
- Burkholderia ambifaria (strain ATCC BAA-244 / DSM 16087 / CCUG 44356 / LMG 19182 / AMMD) (Burkholderia cepacia (strain AMMD)): rimO, Ribosomal protein uS12 methylthiotransferase RimO (Q0BEZ5; by sequence model)
- Burkholderia ambifaria (strain MC40-6): rimO, Ribosomal protein uS12 methylthiotransferase RimO (B1YR17; by sequence model)
- Burkholderia cenocepacia (strain ATCC BAA-245 / DSM 16553 / LMG 16656 / NCTC 13227 / J2315 / CF5610) (Burkholderia cepacia (strain J2315)): rimO, Ribosomal protein uS12 methylthiotransferase RimO (B4EAF5; by sequence model)
- Burkholderia cenocepacia (strain HI2424): rimO, Ribosomal protein uS12 methylthiotransferase RimO (A0K7Q6; by sequence model)
- Burkholderia lata (strain ATCC 17760 / DSM 23089 / LMG 22485 / NCIMB 9086 / R18194 / 383): rimO, Ribosomal protein uS12 methylthiotransferase RimO (Q39FU0; by sequence model)
- Burkholderia mallei (strain ATCC 23344): rimO, Ribosomal protein uS12 methylthiotransferase RimO (Q62JZ1; by sequence model)
- Burkholderia mallei (strain NCTC 10229): rimO, Ribosomal protein uS12 methylthiotransferase RimO (A2S2C9; by sequence model)
- Burkholderia mallei (strain NCTC 10247): rimO, Ribosomal protein uS12 methylthiotransferase RimO (A3MK46; by sequence model)
- Burkholderia mallei (strain SAVP1): rimO, Ribosomal protein uS12 methylthiotransferase RimO (A1V4H3; by sequence model)
- Burkholderia multivorans (strain ATCC 17616 / 249): rimO, Ribosomal protein uS12 methylthiotransferase RimO (A9AH21; by sequence model)
- Burkholderia orbicola (strain AU 1054): rimO, Ribosomal protein uS12 methylthiotransferase RimO (Q1BGU5; by sequence model)
- Burkholderia orbicola (strain MC0-3): rimO, Ribosomal protein uS12 methylthiotransferase RimO (B1JT65; by sequence model)
- Burkholderia pseudomallei (strain 1106a): rimO, Ribosomal protein uS12 methylthiotransferase RimO (A3NVU2; by sequence model)
- Burkholderia pseudomallei (strain 1710b): rimO, Ribosomal protein uS12 methylthiotransferase RimO (Q3JRT1; by sequence model)
- Burkholderia pseudomallei (strain 668): rimO, Ribosomal protein uS12 methylthiotransferase RimO (A3NA26; by sequence model)
- Burkholderia pseudomallei (strain K96243): rimO, Ribosomal protein uS12 methylthiotransferase RimO (Q63UQ8; by sequence model)
- Burkholderia thailandensis (strain ATCC 700388 / DSM 13276 / CCUG 48851 / CIP 106301 / E264): rimO, Ribosomal protein uS12 methylthiotransferase RimO (Q2SWB9; by sequence model)
- Burkholderia vietnamiensis (strain G4 / LMG 22486) (Burkholderia cepacia (strain R1808)): rimO, Ribosomal protein uS12 methylthiotransferase RimO (A4JEL4; by sequence model)
- Caldanaerobacter subterraneus subsp. tengcongensis (strain DSM 15242 / JCM 11007 / NBRC 100824 / MB4) (Thermoanaerobacter tengcongensis): rimO, Ribosomal protein uS12 methylthiotransferase RimO (Q8RA52; by sequence model)
- Caldicellulosiruptor saccharolyticus (strain ATCC 43494 / DSM 8903 / Tp8T 6331): rimO, Ribosomal protein uS12 methylthiotransferase RimO (A4XLD9; by sequence model)
- Campylobacter concisus (strain 13826): rimO, Ribosomal protein uS12 methylthiotransferase RimO (A7ZE21; by sequence model)
- Campylobacter fetus subsp. fetus (strain 82-40): rimO, Ribosomal protein uS12 methylthiotransferase RimO (A0RQM9; by sequence model)
- Campylobacter hominis (strain ATCC BAA-381 / DSM 21671 / CCUG 45161 / LMG 19568 / NCTC 13146 / CH001A): rimO, Ribosomal protein uS12 methylthiotransferase RimO (A7I0P9; by sequence model)
- Campylobacter jejuni (strain RM1221): rimO, Ribosomal protein uS12 methylthiotransferase RimO (Q5HSX7; by sequence model)
- Campylobacter jejuni subsp. doylei (strain ATCC BAA-1458 / RM4099 / 269.97): rimO, Ribosomal protein uS12 methylthiotransferase RimO (A7H5G3; by sequence model)
- Campylobacter jejuni subsp. jejuni serotype O:2 (strain ATCC 700819 / NCTC 11168): rimO, Ribosomal protein uS12 methylthiotransferase RimO (Q0P8G1; by sequence model)
- Campylobacter jejuni subsp. jejuni serotype O:23/36 (strain 81-176): rimO, Ribosomal protein uS12 methylthiotransferase RimO (A1W162; by sequence model)
- Campylobacter jejuni subsp. jejuni serotype O:6 (strain 81116 / NCTC 11828): rimO, Ribosomal protein uS12 methylthiotransferase RimO (A8FNC1; by sequence model)
- Carboxydothermus hydrogenoformans (strain ATCC BAA-161 / DSM 6008 / Z-2901): rimO, Ribosomal protein uS12 methylthiotransferase RimO (Q3ACX5; by sequence model)
- Cellvibrio japonicus (strain Ueda107) (Pseudomonas fluorescens subsp. cellulosa): rimO, Ribosomal protein uS12 methylthiotransferase RimO (B3PGP3; by sequence model)
- Cereibacter sphaeroides (strain ATCC 17023 / DSM 158 / JCM 6121 / CCUG 31486 / LMG 2827 / NBRC 12203 / NCIMB 8253 / ATH 2.4.1.) (Rhodobacter sphaeroides): rimO, Ribosomal protein uS12 methylthiotransferase RimO (Q3J3Y8; by sequence model)
- Cereibacter sphaeroides (strain ATCC 17025 / ATH 2.4.3) (Rhodobacter sphaeroides): rimO, Ribosomal protein uS12 methylthiotransferase RimO (A4WRD4; by sequence model)
- Cereibacter sphaeroides (strain ATCC 17029 / ATH 2.4.9) (Rhodobacter sphaeroides): rimO, Ribosomal protein uS12 methylthiotransferase RimO (A3PIG0; by sequence model)
- Chlamydia abortus (strain DSM 27085 / S26/3) (Chlamydophila abortus): rimO, Ribosomal protein uS12 methylthiotransferase RimO (Q5L5W7; by sequence model)
- Chlamydia caviae (strain ATCC VR-813 / DSM 19441 / 03DC25 / GPIC) (Chlamydophila caviae): rimO, Ribosomal protein uS12 methylthiotransferase RimO (Q823A0; by sequence model)
- Chlamydia felis (strain Fe/C-56) (Chlamydophila felis): rimO, Ribosomal protein uS12 methylthiotransferase RimO (Q254N4; by sequence model)
- Chlamydia pneumoniae (Chlamydophila pneumoniae): rimO, Ribosomal protein uS12 methylthiotransferase RimO (Q9Z8T3; by sequence model)
- Chlorobaculum parvum (strain DSM 263 / NCIMB 8327) (Chlorobium vibrioforme subsp. thiosulfatophilum): rimO, Ribosomal protein uS12 methylthiotransferase RimO (B3QMN0; by sequence model)
- Chlorobaculum tepidum (strain ATCC 49652 / DSM 12025 / NBRC 103806 / TLS) (Chlorobium tepidum): rimO, Ribosomal protein uS12 methylthiotransferase RimO (Q8KCL7; by sequence model)
- Chlorobium chlorochromatii (strain CaD3): rimO, Ribosomal protein uS12 methylthiotransferase RimO (Q3ASP1; by sequence model)
- Chlorobium limicola (strain DSM 245 / NBRC 103803 / 6330): rimO, Ribosomal protein uS12 methylthiotransferase RimO (B3EDL2; by sequence model)
- Chlorobium luteolum (strain DSM 273 / BCRC 81028 / 2530) (Pelodictyon luteolum): rimO, Ribosomal protein uS12 methylthiotransferase RimO (Q3B317; by sequence model)
- Chlorobium phaeobacteroides (strain BS1): rimO, Ribosomal protein uS12 methylthiotransferase RimO (B3EPX5; by sequence model)
- Chlorobium phaeobacteroides (strain DSM 266 / SMG 266 / 2430): rimO, Ribosomal protein uS12 methylthiotransferase RimO (A1BHA0; by sequence model)
- Chlorobium phaeovibrioides (strain DSM 265 / 1930) (Prosthecochloris vibrioformis (strain DSM 265)): rimO, Ribosomal protein uS12 methylthiotransferase RimO (A4SFH7; by sequence model)
- Chloroflexus aurantiacus (strain ATCC 29366 / DSM 635 / J-10-fl): rimO, Ribosomal protein uS12 methylthiotransferase RimO (A9WDA3; by sequence model)
- Chloroherpeton thalassium (strain ATCC 35110 / GB-78): rimO, Ribosomal protein uS12 methylthiotransferase RimO (B3QSS3; by sequence model)
- Christiangramia forsetii (strain DSM 17595 / CGMCC 1.15422 / KT0803) (Gramella forsetii): rimO, Ribosomal protein uS12 methylthiotransferase RimO (A0M3K8; by sequence model)
- Chromobacterium violaceum (strain ATCC 12472 / DSM 30191 / JCM 1249 / CCUG 213 / NBRC 12614 / NCIMB 9131 / NCTC 9757 / MK): rimO, Ribosomal protein uS12 methylthiotransferase RimO (Q7NYA1; by sequence model)
- Citrifermentans bemidjiense (strain ATCC BAA-1014 / DSM 16622 / JCM 12645 / Bem) (Geobacter bemidjiensis): rimO, Ribosomal protein uS12 methylthiotransferase RimO (B5ED60; by sequence model)
- Citrobacter koseri (strain ATCC BAA-895 / CDC 4225-83 / SGSC4696): rimO, Ribosomal protein uS12 methylthiotransferase RimO (A8AIT5; by sequence model)
- Clostridioides difficile (strain 630) (Peptoclostridium difficile): rimO, Ribosomal protein uS12 methylthiotransferase RimO (Q18BJ2; by sequence model)
- Clostridium acetobutylicum (strain ATCC 824 / DSM 792 / JCM 1419 / IAM 19013 / LMG 5710 / NBRC 13948 / NRRL B-527 / VKM B-1787 / 2291 / W): rimO, Ribosomal protein uS12 methylthiotransferase RimO (Q97I40; by sequence model)
- Clostridium beijerinckii (strain ATCC 51743 / NCIMB 8052) (Clostridium acetobutylicum): rimO, Ribosomal protein uS12 methylthiotransferase RimO (A6LSR6; by sequence model)
- Clostridium botulinum (strain ATCC 19397 / Type A): rimO, Ribosomal protein uS12 methylthiotransferase RimO (A7FVY1; by sequence model)
- Clostridium botulinum (strain Alaska E43 / Type E3): rimO, Ribosomal protein uS12 methylthiotransferase RimO (B2V4I1; by sequence model)
- Clostridium botulinum (strain Eklund 17B / Type B): rimO, Ribosomal protein uS12 methylthiotransferase RimO (B2TJ67; by sequence model)
- Clostridium botulinum (strain Hall / ATCC 3502 / NCTC 13319 / Type A): rimO, Ribosomal protein uS12 methylthiotransferase RimO (A5I4I1; by sequence model)
- Clostridium botulinum (strain Langeland / NCTC 10281 / Type F): rimO, Ribosomal protein uS12 methylthiotransferase RimO (A7GFZ4; by sequence model)
- Clostridium botulinum (strain Loch Maree / Type A3): rimO, Ribosomal protein uS12 methylthiotransferase RimO (B1KWJ5; by sequence model)
- Clostridium botulinum (strain Okra / Type B1): rimO, Ribosomal protein uS12 methylthiotransferase RimO (B1II37; by sequence model)
- Clostridium kluyveri (strain ATCC 8527 / DSM 555 / NBRC 12016 / NCIMB 10680 / K1): rimO, Ribosomal protein uS12 methylthiotransferase RimO (A5N854; by sequence model)
- Clostridium novyi (strain NT): rimO, Ribosomal protein uS12 methylthiotransferase RimO (A0Q0P6; by sequence model)
- Clostridium perfringens (strain 13 / Type A): rimO, Ribosomal protein uS12 methylthiotransferase RimO (Q8XJS9; by sequence model)
- Clostridium perfringens (strain ATCC 13124 / DSM 756 / JCM 1290 / NCIMB 6125 / NCTC 8237 / Type A): rimO, Ribosomal protein uS12 methylthiotransferase RimO (Q0TPS8; by sequence model)
- Clostridium perfringens (strain SM101 / Type A): rimO, Ribosomal protein uS12 methylthiotransferase RimO (Q0SSE5; by sequence model)
- Clostridium tetani (strain Massachusetts / E88): rimO, Ribosomal protein uS12 methylthiotransferase RimO (Q895I7; by sequence model)
- Colwellia psychrerythraea (strain 34H / ATCC BAA-681) (Vibrio psychroerythus): rimO, Ribosomal protein uS12 methylthiotransferase RimO (Q484J7; by sequence model)
- Crocosphaera subtropica (strain ATCC 51142 / BH68) (Cyanothece sp. (strain ATCC 51142)): rimO, Ribosomal protein uS12 methylthiotransferase RimO (B1WUD1; by sequence model)
- Cronobacter sakazakii (strain ATCC BAA-894) (Enterobacter sakazakii): rimO, Ribosomal protein uS12 methylthiotransferase RimO (A7MF19; by sequence model)
- Cupriavidus metallidurans (strain ATCC 43123 / DSM 2839 / NBRC 102507 / CH34) (Ralstonia metallidurans): rimO, Ribosomal protein uS12 methylthiotransferase RimO (Q1LNN2; by sequence model)
- Cupriavidus necator (strain ATCC 17699 / DSM 428 / KCTC 22496 / NCIMB 10442 / H16 / Stanier 337) (Ralstonia eutropha): rimO, Ribosomal protein uS12 methylthiotransferase RimO (Q0KBP2; by sequence model)
- Cupriavidus pinatubonensis (strain JMP 134 / LMG 1197) (Cupriavidus necator (strain JMP 134)): rimO, Ribosomal protein uS12 methylthiotransferase RimO (Q472G1; by sequence model)
- Cupriavidus taiwanensis (strain DSM 17343 / BCRC 17206 / CCUG 44338 / CIP 107171 / LMG 19424 / R1) (Ralstonia taiwanensis (strain LMG 19424)): rimO, Ribosomal protein uS12 methylthiotransferase RimO (B3R4X7; by sequence model)
- Cutibacterium acnes (strain DSM 16379 / KPA171202) (Propionibacterium acnes): rimO, Ribosomal protein uS12 methylthiotransferase RimO (Q6A908; by sequence model)
- Cytophaga hutchinsonii (strain ATCC 33406 / DSM 1761 / CIP 103989 / NBRC 15051 / NCIMB 9469 / D465): rimO, Ribosomal protein uS12 methylthiotransferase RimO (Q11XC6; by sequence model)
- Dechloromonas aromatica (strain RCB): rimO, Ribosomal protein uS12 methylthiotransferase RimO (Q47CF0; by sequence model)
- Deinococcus geothermalis (strain DSM 11300 / CIP 105573 / AG-3a): rimO, Ribosomal protein uS12 methylthiotransferase RimO (Q1J1F6; by sequence model)
- Deinococcus radiodurans (strain ATCC 13939 / DSM 20539 / JCM 16871 / CCUG 27074 / LMG 4051 / NBRC 15346 / NCIMB 9279 / VKM B-1422 / R1): rimO, Ribosomal protein uS12 methylthiotransferase RimO (Q9RYW7; by sequence model)
- Delftia acidovorans (strain DSM 14801 / SPH-1): rimO, Ribosomal protein uS12 methylthiotransferase RimO (A9BVZ2; by sequence model)
- Desulfitobacterium hafniense (strain Y51): rimO, Ribosomal protein uS12 methylthiotransferase RimO (Q24W37; by sequence model)
- Desulforamulus reducens (strain ATCC BAA-1160 / DSM 100696 / MI-1) (Desulfotomaculum reducens): rimO, Ribosomal protein uS12 methylthiotransferase RimO (A4J5U4; by sequence model)
- Desulforudis audaxviator (strain MP104C): rimO, Ribosomal protein uS12 methylthiotransferase RimO (B1I310; by sequence model)
- Desulfosudis oleivorans (strain DSM 6200 / JCM 39069 / Hxd3) (Desulfococcus oleovorans): rimO, Ribosomal protein uS12 methylthiotransferase RimO (A9A0B5; by sequence model)
- Desulfotalea psychrophila (strain LSv54 / DSM 12343): rimO, Ribosomal protein uS12 methylthiotransferase RimO (Q6AQ27; by sequence model)
- Dictyoglomus thermophilum (strain ATCC 35947 / DSM 3960 / H-6-12): rimO, Ribosomal protein uS12 methylthiotransferase RimO (B5YF65; by sequence model)
- Dinoroseobacter shibae (strain DSM 16493 / NCIMB 14021 / DFL 12): rimO, Ribosomal protein uS12 methylthiotransferase RimO (A8LI17; by sequence model)
- Ectopseudomonas mendocina (strain ymp) (Pseudomonas mendocina): rimO, Ribosomal protein uS12 methylthiotransferase RimO (A4XT11; by sequence model)
- Elusimicrobium minutum (strain Pei191): rimO, Ribosomal protein uS12 methylthiotransferase RimO (B2KB59; by sequence model)
- Endomicrobium trichonymphae: rimO, Ribosomal protein uS12 methylthiotransferase RimO (B1GZH1; by sequence model)
- Erythrobacter litoralis (strain HTCC2594): rimO, Ribosomal protein uS12 methylthiotransferase RimO (Q2NDN5; by sequence model)
- Escherichia coli (strain 55989 / EAEC): rimO, Ribosomal protein uS12 methylthiotransferase RimO (B7LCB8; by sequence model)
- Escherichia coli (strain ATCC 8739 / DSM 1576 / NBRC 3972 / NCIMB 8545 / WDCM 00012 / Crooks): rimO, Ribosomal protein uS12 methylthiotransferase RimO (B1IXD2; by sequence model)
- Escherichia coli (strain K12 / DH10B): rimO, Ribosomal protein uS12 methylthiotransferase RimO (B1X7X6; by sequence model)
- Escherichia coli (strain SE11): rimO, Ribosomal protein uS12 methylthiotransferase RimO (B6I8F5; by sequence model)
- Escherichia coli (strain SMS-3-5 / SECEC): rimO, Ribosomal protein uS12 methylthiotransferase RimO (B1LMD0; by sequence model)
- Escherichia coli (strain UTI89 / UPEC): rimO, Ribosomal protein uS12 methylthiotransferase RimO (Q1RE90; by sequence model)
- Escherichia coli O139:H28 (strain E24377A / ETEC): rimO, Ribosomal protein uS12 methylthiotransferase RimO (A7ZJQ2; by sequence model)
- Escherichia coli O157:H7: rimO, Ribosomal protein uS12 methylthiotransferase RimO (P0AEI5; by sequence model)
- Escherichia coli O157:H7 (strain EC4115 / EHEC): rimO, Ribosomal protein uS12 methylthiotransferase RimO (B5YSC6; by sequence model)
- Escherichia coli O17:K52:H18 (strain UMN026 / ExPEC): rimO, Ribosomal protein uS12 methylthiotransferase RimO (B7NAI1; by sequence model)
- Escherichia coli O1:K1 / APEC: rimO, Ribosomal protein uS12 methylthiotransferase RimO (A1A974; by sequence model)
- Escherichia coli O45:K1 (strain S88 / ExPEC): rimO, Ribosomal protein uS12 methylthiotransferase RimO (B7MGU2; by sequence model)
- Escherichia coli O6:H1 (strain CFT073 / ATCC 700928 / UPEC): rimO, Ribosomal protein uS12 methylthiotransferase RimO (Q8FJK5; by sequence model)
- Escherichia coli O6:K15:H31 (strain 536 / UPEC): rimO, Ribosomal protein uS12 methylthiotransferase RimO (Q0TJL3; by sequence model)
- Escherichia coli O7:K1 (strain IAI39 / ExPEC): rimO, Ribosomal protein uS12 methylthiotransferase RimO (B7NNR8; by sequence model)
- Escherichia coli O8 (strain IAI1): rimO, Ribosomal protein uS12 methylthiotransferase RimO (B7M7B0; by sequence model)
- Escherichia coli O81 (strain ED1a): rimO, Ribosomal protein uS12 methylthiotransferase RimO (B7MQT8; by sequence model)
- Escherichia coli O9:H4 (strain HS): rimO, Ribosomal protein uS12 methylthiotransferase RimO (A7ZY97; by sequence model)
- Escherichia fergusonii (strain ATCC 35469 / DSM 13698 / CCUG 18766 / IAM 14443 / JCM 21226 / LMG 7866 / NBRC 102419 / NCTC 12128 / CDC 0568-73): rimO, Ribosomal protein uS12 methylthiotransferase RimO (B7LMZ9; by sequence model)
- Fervidobacterium nodosum (strain ATCC 35602 / DSM 5306 / Rt17-B1): rimO, Ribosomal protein uS12 methylthiotransferase RimO (A7HMK2; by sequence model)
- Flavobacterium johnsoniae (strain ATCC 17061 / DSM 2064 / JCM 8514 / BCRC 14874 / CCUG 350202 / NBRC 14942 / NCIMB 11054 / UW101) (Cytophaga johnsonae): rimO, Ribosomal protein uS12 methylthiotransferase RimO (A5FA30; by sequence model)
- Flavobacterium psychrophilum (strain ATCC 49511 / DSM 21280 / CIP 103535 / JIP02/86): rimO, Ribosomal protein uS12 methylthiotransferase RimO (A6GZF6; by sequence model)
- Francisella philomiragia subsp. philomiragia (strain ATCC 25017 / CCUG 19701 / FSC 153 / O#319-036): rimO, Ribosomal protein uS12 methylthiotransferase RimO (B0U054; by sequence model)
- Francisella tularensis subsp. holarctica (strain FTNF002-00 / FTA): rimO, Ribosomal protein uS12 methylthiotransferase RimO (A7NA32; by sequence model)
- Francisella tularensis subsp. holarctica (strain OSU18): rimO, Ribosomal protein uS12 methylthiotransferase RimO (Q0BNJ1; by sequence model)
- Francisella tularensis subsp. novicida (strain ATCC 15482 / CCUG 33449 / U112): rimO, Ribosomal protein uS12 methylthiotransferase RimO (A0Q4U9; by sequence model)
- Frankia alni (strain DSM 45986 / CECT 9034 / ACN14a): rimO, Ribosomal protein uS12 methylthiotransferase RimO (Q0RDV0; by sequence model)
- Frankia casuarinae (strain DSM 45818 / CECT 9043 / HFP020203 / CcI3): rimO, Ribosomal protein uS12 methylthiotransferase RimO (Q2J750; by sequence model)
- Geobacter metallireducens (strain ATCC 53774 / DSM 7210 / GS-15): rimO, Ribosomal protein uS12 methylthiotransferase RimO (Q39QQ6; by sequence model)
- Geobacter sulfurreducens (strain ATCC 51573 / DSM 12127 / PCA): rimO, Ribosomal protein uS12 methylthiotransferase RimO (Q747R0; by sequence model)
- Geotalea uraniireducens (strain Rf4) (Geobacter uraniireducens): rimO, Ribosomal protein uS12 methylthiotransferase RimO (A5GBX9; by sequence model)
- Gloeobacter violaceus (strain ATCC 29082 / PCC 7421): rimO, Ribosomal protein uS12 methylthiotransferase RimO (Q7NDB8; by sequence model)
- Gloeothece citriformis (strain PCC 7424) (Cyanothece sp. (strain PCC 7424)): rimO, Ribosomal protein uS12 methylthiotransferase RimO (B7KDB6; by sequence model)
- Haemophilus ducreyi (strain 35000HP / ATCC 700724): rimO, Ribosomal protein uS12 methylthiotransferase RimO (Q7VKK2; by sequence model)
- Hahella chejuensis (strain KCTC 2396): rimO, Ribosomal protein uS12 methylthiotransferase RimO (Q2SBG3; by sequence model)
- Helicobacter acinonychis (strain Sheeba): rimO, Ribosomal protein uS12 methylthiotransferase RimO (Q17XY7; by sequence model)
- Helicobacter hepaticus (strain ATCC 51449 / 3B1): rimO, Ribosomal protein uS12 methylthiotransferase RimO (Q7VGL0; by sequence model)
- Helicobacter pylori (strain ATCC 700392 / 26695) (Campylobacter pylori): rimO, Ribosomal protein uS12 methylthiotransferase RimO (O25434; by sequence model)
- Helicobacter pylori (strain DSM 105292 / G27): rimO, Ribosomal protein uS12 methylthiotransferase RimO (B5Z796; by sequence model)
- Helicobacter pylori (strain HPAG1): rimO, Ribosomal protein uS12 methylthiotransferase RimO (Q1CTD7; by sequence model)
- Helicobacter pylori (strain J99 / ATCC 700824) (Campylobacter pylori J99): rimO, Ribosomal protein uS12 methylthiotransferase RimO (Q9ZLA9; by sequence model)
- Helicobacter pylori (strain P12): rimO, Ribosomal protein uS12 methylthiotransferase RimO (B6JLW7; by sequence model)
- Helicobacter pylori (strain Shi470): rimO, Ribosomal protein uS12 methylthiotransferase RimO (B2UT98; by sequence model)
- Heliobacterium modesticaldum (strain ATCC 51547 / Ice1): rimO, Ribosomal protein uS12 methylthiotransferase RimO (B0TIH8; by sequence model)
- Herminiimonas arsenicoxydans: rimO, Ribosomal protein uS12 methylthiotransferase RimO (A4G6D4; by sequence model)
- Herpetosiphon aurantiacus (strain ATCC 23779 / DSM 785 / 114-95): rimO, Ribosomal protein uS12 methylthiotransferase RimO (A9AZS3; by sequence model)
- Histophilus somni (strain 129Pt) (Haemophilus somnus): rimO, Ribosomal protein uS12 methylthiotransferase RimO (Q0I4D9; by sequence model)
- Histophilus somni (strain 2336) (Haemophilus somnus): rimO, Ribosomal protein uS12 methylthiotransferase RimO (B0US28; by sequence model)
- Hydrogenobaculum sp. (strain Y04AAS1): rimO, Ribosomal protein uS12 methylthiotransferase RimO (B4U6U1; by sequence model)
- Hydrogenovibrio crunogenus (strain DSM 25203 / XCL-2) (Thiomicrospira crunogena): rimO, Ribosomal protein uS12 methylthiotransferase RimO (Q31G14; by sequence model)
- Hyphomonas neptunium (strain ATCC 15444): rimO, Ribosomal protein uS12 methylthiotransferase RimO (Q0C0U1; by sequence model)
- Jannaschia sp. (strain CCS1): rimO, Ribosomal protein uS12 methylthiotransferase RimO (Q28TN0; by sequence model)
- Janthinobacterium sp. (strain Marseille) (Minibacterium massiliensis): rimO, Ribosomal protein uS12 methylthiotransferase RimO (A6SXU1; by sequence model)
